Relations of Homo sapiens NOCT in HumanCyc, through Pathway Commons
The pairs below are inferred automatically from reactions and complexes. Any citations are for those, not for the pair itself.

NOCT catalyses a step that follows the step catalysed by CA1 [PMID 31147539]; CA10 [PMID 31147539]; CA11 [PMID 31147539]; CA13 [PMID 31147539]; CA3 [PMID 31147539]; CA4 [PMID 31147539]; CA5A [PMID 31147539]; CA5B [PMID 31147539]; CA5BP1 [PMID 31147539]; CA6 [PMID 31147539]; CA7 [PMID 31147539]; CA8 [PMID 31147539]; CA9 [PMID 31147539]; CAT [PMID 10666617, 12872997, 31147539]; NADK [PMID 11594753, 31147539]; NAXD [PMID 31147539]; NNT [PMID 1067423, 10673423, 31147539].
NOCT catalyses a step that precedes the step catalysed by ATP5F1A [PMID 12110673, 31147539]; ATP5F1B [PMID 12110673, 31147539]; ATP5F1C [PMID 12110673, 31147539]; ATP5F1D [PMID 12110673, 31147539]; ATP5F1E [PMID 12110673, 31147539]; ATP5MC1 [PMID 12110673, 31147539]; ATP5MC2 [PMID 12110673, 31147539]; ATP5MC3 [PMID 12110673, 31147539]; ATP5ME [PMID 12110673, 31147539]; ATP5MF [PMID 12110673, 31147539]; ATP5MG [PMID 12110673, 31147539]; ATP5PB [PMID 12110673, 31147539]; ATP5PD [PMID 12110673, 31147539]; ATP5PF [PMID 12110673, 31147539]; ATP5PO [PMID 12110673, 31147539]; ATP6V0A1 [PMID 9572882, 9916796, 10888887, 18157129, 18632794, 19113919 and 1 more]; ATP6V0B [PMID 9572882, 9916796, 10888887, 18157129, 18632794, 19113919 and 1 more]; ATP6V0C [PMID 9572882, 9916796, 10888887, 18157129, 18632794, 19113919 and 1 more]; ATP6V0D1 [PMID 9572882, 9916796, 10888887, 18157129, 18632794, 19113919 and 1 more]; ATP6V0E1 [PMID 9572882, 9916796, 10888887, 18157129, 18632794, 19113919 and 1 more]; ATP6V1A [PMID 9572882, 9916796, 10888887, 18157129, 18632794, 19113919 and 1 more]; ATP6V1B2 [PMID 9572882, 9916796, 10888887, 18157129, 18632794, 19113919 and 1 more]; ATP6V1C1 [PMID 9572882, 9916796, 10888887, 18157129, 18632794, 19113919 and 1 more]; ATP6V1D [PMID 9572882, 9916796, 10888887, 18157129, 18632794, 19113919 and 1 more]; ATP6V1E1 [PMID 9572882, 9916796, 10888887, 18157129, 18632794, 19113919 and 1 more].
NOCT catalyses a step that precedes the step catalysed by ATP6V1F [PMID 9572882, 9916796, 10888887, 18157129, 18632794, 19113919 and 1 more]; ATP6V1G1 [PMID 9572882, 9916796, 10888887, 18157129, 18632794, 19113919 and 1 more]; ATP6V1H [PMID 9572882, 9916796, 10888887, 18157129, 18632794, 19113919 and 1 more]; ATPAF1 [PMID 12110673, 31147539]; ATPAF2 [PMID 12110673, 31147539]; BST1 [PMID 31147539]; CD38 [PMID 8253715, 31147539]; ENPP1 [PMID 31147539]; ENPP3 [PMID 31147539]; GAPDH [PMID 31147539]; MT-ATP6 [PMID 12110673, 31147539]; MT-ATP8 [PMID 12110673, 31147539]; MTAP [PMID 8687427, 31147539]; NADK [PMID 11594753, 31147539]; NNT [PMID 1067423, 10673423, 31147539]; PHKA1 [PMID 31147539]; PHKA2 [PMID 31147539]; PHKB [PMID 31147539]; PHKG1 [PMID 31147539]; PHKG2 [PMID 31147539]; PNP [PMID 114517, 412851, 12180982, 31147539]; PYGB [PMID 3346228, 31147539]; PYGL [PMID 9536091, 31147539]; PYGM [PMID 3466902, 31147539]; VPS9D1 [PMID 12110673, 31147539].
NOCT controls consumption of NADP(3-) [PMID 31147539]; NADPH(4-) [PMID 31147539]; water [PMID 31147539].
NOCT controls production of NAD(1-) [PMID 31147539]; NADH(2-) [PMID 31147539]; hydrogenphosphate [PMID 31147539].